MNXR176929: RXN-6884.m

Reaction: Oxidized-Ferroproteins + H2O = Reduced-Ferroproteins + O2
Not balanced or not checked.
Compounds:
- Oxidized-Ferroproteins (MNXM588582; seedM:cpd27743)
- H2O (WATER; mnx:WATER), H2O, charge 0, SMILES [H]O[H]
- Reduced-Ferroproteins (MNXM681092; seedM:cpd28068)
- O2 (MNXM735438; chebi:15379), O2, charge 0, SMILES O=O
EC numbers: 1.-.-.-

The same reaction in each source database:
- ModelSEED rxn24211 (RXN-6884.m): O2 + Reduced-Ferroproteins = H2O + Oxidized-Ferroproteins
